CHSY3: pathway-derived functional interactions
Reactome functional interaction network. Organism: Homo sapiens.

CHSY3 acts on [catalysis] BCAN, BGN, CSPG4, CSPG5, DCN, NCAN, VCAN.